# PrpR regulon

Organism: Shewanella baltica OS155
Source: RegPrecise 3
Regulator type: Transcription factor
Regulation mode: repressor
Size: 6 genes in 1 operons
Method: comparative genomics reconstruction; positions are relative to the first gene's start codon

Regulated operons:
- prpR-prpB-prpC-acnD-prpF-prpB2. Sites: ATTGTTGACAAT at -204 (score 5.2); ATTGTTGACAAT at -73 (score 5.2); ATTGTCGACAAT at -34 (score 5.9). Genes: prpR (Sbal_4046): Propionate catabolism operon transcriptional regulator of GntR family; prpB (Sbal_4047): Methylisocitrate lyase (EC 4.1.3.30); prpC (Sbal_4048): 2-methylcitrate synthase (EC 2.3.3.5); acnD (Sbal_4049): Aconitate hydratase, predicted 2-methylcitrate dehydratase FeS dependent (EC 4.2.1.79); prpF (Sbal_4050): Aconitase accessory protein PrpF; prpB2 (Sbal_4051): Methylisocitrate lyase (EC 4.1.3.30).

Biological process: Methylcitrate utilization
Effector: 2-methylcitrate
Regulator family: GntR/Others
Regulator locus tag: Sbal_4046
Regulog: PrpR - Shewanellaceae
